Candidate Homo sapiens genes, from OCR of the figure and alias matching: STAT1, STAT2, ACE2, TRAF3, IRF9, TFEB, IL1B, NLRP3

Caption: SARS-CoV ORF3a and the immune response. Following SARS-CoV infection of ACE2 expressing cells, ORF3a is expressed in the ER induces the PERK ER stress pathway resulting in the serine phosphorylation of IFNAR and attenuation of the IFN-α JAK/STAT signalling pathway and downstream ISG induction. ORF3a has been shown to co-localise with RIP3 in lysosomes and RIP3 has been shown to promote ORF3a oligomerisation leading to the activation of TFEB and subsequent pro-IL-1β, IL-2 and IL-27 induction. ORF3a has also been shown to interact with TRAF3 triggering downstream NF-κB activation and induction of pro-IL-1β, pro-IL-18 and IL-8. ORF3a has also been shown to promote inflammasome activation, through interaction with TRAF3 and via potassium efflux, leading to cleavage of pro-IL-1β and pro-IL-18. The release of IL-8, mature IL-1β and IL-18 from SARS-CoV promotes inflammation, contributing to the immunopathology associated with SARS-CoV infection.
Paper: Unravelling the Immunomodulatory Effects of Viral Ion Channels, towards the Treatment of Disease. Siobhan Gargan, et al. Viruses. 2021 Nov;13(11):2165. PMC8618147, F6
Pathway figure: Unravelling the Immunomodulatory Effects of Viral Ion Channels, towards the Treatment of Disease
